Vincristine
Mus musculus, Comparative Toxicogenomics Database, MeSH D014750

Vincristine results in increased expression of mRNA:
- Bax, Cacna1h, Cxcl12, Gja1, Il1b, Il6, Ptgs2, Tnf (PMID 34286406)

Vincristine results in increased expression of protein:
- Bax, Cacna1h, Gfap, Gja1, Ptgs2 (PMID 34286406)
- Il6 (PMID 18652822)

Vincristine results in decreased expression of protein:
- Bcl2 (PMID 34286406)
- Nos1 (PMID 16098672)
- Trpv1 (PMID 38458354)

Vincristine results in increased secretion of protein:
- Il1b, Il6 (PMID 34286406)
- Tnf (PMID 37920212)

Vincristine results in decreased expression of mRNA:
- Bcl2 (PMID 34286406)
- Ephx1 (PMID 21382384)

Vincristine results in decreased secretion of protein:
- Amh (PMID 30657998)

Vincristine results in increased cleavage of protein:
- Casp3 (PMID 34286406)

Vincristine results in increased phosphorylation of protein:
- Rela (PMID 34286406)

Interactions in context:
- ABCC1 protein results in decreased susceptibility to Vincristine (PMID 8649356)
- ABCC1 results in decreased susceptibility to Vincristine (PMID 8968083)
- Vincristine inhibits the reaction [Doxorubicin results in decreased phosphorylation of AKT1 protein] (PMID 18590705)
- KN 93 inhibits the reaction [Vincristine results in increased expression of BAX mRNA] (PMID 34286406)
- KN 93 inhibits the reaction [Vincristine results in increased expression of BAX protein] (PMID 34286406)
- KN 93 inhibits the reaction [Vincristine results in decreased expression of BCL2 mRNA] (PMID 34286406)
- KN 93 inhibits the reaction [Vincristine results in decreased expression of BCL2 protein] (PMID 34286406)
- Ascorbic Acid inhibits the reaction [Vincristine results in increased expression of CACNA1H mRNA] (PMID 34286406)
- Ascorbic Acid inhibits the reaction [Vincristine results in increased expression of CACNA1H protein] (PMID 34286406)
- KN 62 inhibits the reaction [Vincristine results in increased expression of CACNA1H protein] (PMID 34286406)
- KN 93 inhibits the reaction [Vincristine results in increased expression of CACNA1H mRNA] (PMID 34286406)
- KN 93 inhibits the reaction [Vincristine results in increased expression of CACNA1H protein] (PMID 34286406)
- zinc chloride inhibits the reaction [Vincristine results in increased expression of CACNA1H protein] (PMID 34286406)
- KN 93 inhibits the reaction [Vincristine results in increased cleavage of CASP3 protein] (PMID 34286406)
- KN 93 inhibits the reaction [Vincristine results in increased expression of CXCL12 mRNA] (PMID 34286406)
- Ascorbic Acid inhibits the reaction [Vincristine results in increased expression of GFAP protein] (PMID 34286406)
- KN 93 inhibits the reaction [Vincristine results in increased expression of GFAP protein] (PMID 34286406)
- Ascorbic Acid inhibits the reaction [Vincristine results in increased expression of GJA1 mRNA] (PMID 34286406)
- Ascorbic Acid inhibits the reaction [Vincristine results in increased expression of GJA1 protein] (PMID 34286406)
- gap 27 peptide inhibits the reaction [Vincristine results in increased expression of GJA1 mRNA] (PMID 34286406)
- gap 27 peptide inhibits the reaction [Vincristine results in increased expression of GJA1 protein] (PMID 34286406)
- GJA1 protein promotes the reaction [Vincristine results in increased secretion of IL1B protein] (PMID 34286406)
- GJA1 protein promotes the reaction [Vincristine results in increased secretion of IL6 protein] (PMID 34286406)
- KN 62 inhibits the reaction [Vincristine results in increased expression of GJA1 protein] (PMID 34286406)
- KN 93 inhibits the reaction [Vincristine results in increased expression of GJA1 mRNA] (PMID 34286406)
- KN 93 inhibits the reaction [Vincristine results in increased expression of GJA1 protein] (PMID 34286406)
- zinc chloride inhibits the reaction [Vincristine results in increased expression of GJA1 protein] (PMID 34286406)
- IGF1 protein results in decreased susceptibility to Vincristine (PMID 9452187)
- gap 27 peptide inhibits the reaction [Vincristine results in increased secretion of IL1B protein] (PMID 34286406)
- KN 93 inhibits the reaction [Vincristine results in increased expression of IL1B mRNA] (PMID 34286406)
- gap 27 peptide inhibits the reaction [Vincristine results in increased secretion of IL6 protein] (PMID 34286406)
- KN 93 inhibits the reaction [Vincristine results in increased expression of IL6 mRNA] (PMID 34286406)
- MPZ gene results in increased susceptibility to Vincristine (PMID 16676325)
- NMNAT3 protein results in decreased susceptibility to Vincristine (PMID 18463239)
- OXTR protein affects the susceptibility to Vincristine (PMID 33429010)
- KN 93 inhibits the reaction [Vincristine results in increased expression of PTGS2 mRNA] (PMID 34286406)
- KN 93 inhibits the reaction [Vincristine results in increased expression of PTGS2 protein] (PMID 34286406)
- RAC2 protein affects the susceptibility to Vincristine (PMID 19783987)
- KN 93 inhibits the reaction [Vincristine results in increased phosphorylation of RELA protein] (PMID 34286406)
- 5,7-dimethoxycoumarin inhibits the reaction [Vincristine results in increased secretion of TNF protein] (PMID 37920212)
- KN 93 inhibits the reaction [Vincristine results in increased expression of TNF mRNA] (PMID 34286406)
- TWF1 protein affects the susceptibility to Vincristine (PMID 19783987)

Effects on cell and tissue processes:
- Vincristine results in decreased behavioral response to acetic acid induced pain (PMID 38458354)
- Vincristine inhibits the reaction [Acetic Acid results in increased behavioral response to pain] (PMID 38458354)
- Ascorbic Acid inhibits the reaction [[Vincristine results in increased positive regulation of protein serine/threonine kinase activity] which results in increased calmodulin-dependent protein kinase activity], in Spinal Cord (PMID 34286406)
- Ascorbic Acid inhibits the reaction [[Vincristine results in increased positive regulation of protein serine/threonine kinase activity] which results in increased calmodulin-dependent protein kinase activity], in Astrocytes, Cells, Cultured (PMID 34286406)
- KN 62 inhibits the reaction [[Vincristine results in increased positive regulation of protein serine/threonine kinase activity] which results in increased calmodulin-dependent protein kinase activity], in Astrocytes, Cells, Cultured (PMID 34286406)
- KN 93 inhibits the reaction [[Vincristine results in increased positive regulation of protein serine/threonine kinase activity] which results in increased calmodulin-dependent protein kinase activity], in Spinal Cord (PMID 34286406)
- KN 93 inhibits the reaction [[Vincristine results in increased positive regulation of protein serine/threonine kinase activity] which results in increased calmodulin-dependent protein kinase activity], in Astrocytes, Cells, Cultured (PMID 34286406)
- [Vincristine results in increased positive regulation of protein serine/threonine kinase activity] which results in increased calmodulin-dependent protein kinase activity, in Spinal Cord (PMID 34286406)
- [Vincristine results in increased positive regulation of protein serine/threonine kinase activity] which results in increased calmodulin-dependent protein kinase activity, in Astrocytes, Cells, Cultured (PMID 34286406)
- zinc chloride inhibits the reaction [[Vincristine results in increased positive regulation of protein serine/threonine kinase activity] which results in increased calmodulin-dependent protein kinase activity], in Astrocytes, Cells, Cultured (PMID 34286406)
- Vincristine affects estrous cycle, in Ovary (PMID 30657998)
- 5,7-dimethoxycoumarin inhibits the reaction [[Vincristine affects L-ascorbic acid metabolic process] which results in decreased abundance of Ascorbic Acid], in Frontal Lobe (PMID 37920212)
- [Vincristine affects L-ascorbic acid metabolic process] which results in decreased abundance of Ascorbic Acid, in Frontal Lobe (PMID 37920212)
- Vincristine results in increased micronucleus organization, in Reticulocytes (PMID 30944280)
- atosiban inhibits the reaction [Oxytocin inhibits the reaction [Vincristine affects myelination]], in Sciatic Nerve, Myelin Sheath (PMID 33429010)
- Oxytocin inhibits the reaction [Vincristine affects myelination], in Sciatic Nerve, Myelin Sheath (PMID 33429010)
- Vincristine affects myelination, in Sciatic Nerve, Myelin Sheath (PMID 33429010)
- KN 93 inhibits the reaction [Vincristine results in increased negative regulation of mitochondrial membrane potential], in Astrocytes, Cells, Cultured (PMID 34286406)
- Vincristine results in increased negative regulation of mitochondrial membrane potential, in Astrocytes, Cells, Cultured (PMID 34286406)
- Oxytocin inhibits the reaction [Vincristine results in decreased neuron projection extension], in Ganglia, Spinal, Neurons, Cells, Cultured (PMID 33429010)
- Vincristine results in decreased neuron projection extension, in Ganglia, Spinal, Neurons, Cells, Cultured (PMID 33429010)
- Vincristine results in decreased ovarian follicle development, in Ovarian Follicle (PMID 30657998)
- Vincristine affects ovulation cycle process, in Ovary (PMID 30657998)
- KN 93 inhibits the reaction [Vincristine results in increased positive regulation of apoptotic process], in Spinal Cord (PMID 34286406)
- KN 93 inhibits the reaction [Vincristine results in increased positive regulation of apoptotic process], in Astrocytes, Cells, Cultured (PMID 34286406)
- Vincristine results in increased positive regulation of apoptotic process, in Spinal Cord (PMID 34286406)
- Vincristine results in increased positive regulation of apoptotic process, in Astrocytes, Cells, Cultured (PMID 34286406)
- Ascorbic Acid inhibits the reaction [Vincristine results in increased positive regulation of astrocyte activation], in Spinal Cord, Astrocytes (PMID 34286406)
- KN 93 inhibits the reaction [Vincristine results in increased positive regulation of astrocyte activation], in Spinal Cord, Astrocytes (PMID 34286406)
- Vincristine results in increased positive regulation of astrocyte activation, in Spinal Cord, Astrocytes (PMID 34286406)
- Ascorbic Acid inhibits the reaction [Vincristine results in increased positive regulation of calcium ion import across plasma membrane], in Astrocytes, Cells, Cultured (PMID 34286406)
- Vincristine results in increased positive regulation of calcium ion import across plasma membrane, in Astrocytes, Cells, Cultured (PMID 34286406)
- KN 93 inhibits the reaction [Vincristine results in increased positive regulation of cytokine production involved in inflammatory response], in Astrocytes, Cells, Cultured (PMID 34286406)
- KN 93 inhibits the reaction [Vincristine results in increased positive regulation of cytokine production involved in inflammatory response], in Plasma (PMID 34286406)
- Vincristine results in increased positive regulation of cytokine production involved in inflammatory response, in Plasma (PMID 34286406)
- Ascorbic Acid inhibits the reaction [Vincristine results in increased positive regulation of protein serine/threonine kinase activity], in Spinal Cord (PMID 34286406)
- Ascorbic Acid inhibits the reaction [Vincristine results in increased positive regulation of protein serine/threonine kinase activity], in Astrocytes, Cells, Cultured (PMID 34286406)
- KN 62 inhibits the reaction [Vincristine results in increased positive regulation of protein serine/threonine kinase activity], in Astrocytes, Cells, Cultured (PMID 34286406)
- KN 93 inhibits the reaction [Vincristine results in increased positive regulation of protein serine/threonine kinase activity], in Spinal Cord (PMID 34286406)
- KN 93 inhibits the reaction [Vincristine results in increased positive regulation of protein serine/threonine kinase activity], in Astrocytes, Cells, Cultured (PMID 34286406)
- Vincristine results in increased positive regulation of protein serine/threonine kinase activity, in Spinal Cord (PMID 34286406)
- Vincristine results in increased positive regulation of protein serine/threonine kinase activity, in Astrocytes, Cells, Cultured (PMID 34286406)
- zinc chloride inhibits the reaction [Vincristine results in increased positive regulation of protein serine/threonine kinase activity], in Astrocytes, Cells, Cultured (PMID 34286406)
- KN 93 inhibits the reaction [Vincristine results in increased positive regulation of reactive oxygen species biosynthetic process], in Astrocytes, Cells, Cultured (PMID 34286406)
- Vincristine results in increased positive regulation of reactive oxygen species biosynthetic process, in Astrocytes, Cells, Cultured (PMID 34286406)
- KN 93 inhibits the reaction [Vincristine results in increased positive regulation of release of sequestered calcium ion into cytosol], in Astrocytes, Cells, Cultured (PMID 34286406)
- Vincristine results in increased positive regulation of release of sequestered calcium ion into cytosol, in Astrocytes, Cells, Cultured (PMID 34286406)
- 5,7-dimethoxycoumarin inhibits the reaction [[[Vincristine affects regulation of neurotransmitter secretion] which affects positive regulation of serotonin secretion] which results in increased secretion of and results in increased abundance of Serotonin], in Frontal Lobe, Hippocampus (PMID 37920212)
- [[Vincristine affects regulation of neurotransmitter secretion] which affects positive regulation of serotonin secretion] which results in increased secretion of and results in increased abundance of Serotonin, in Frontal Lobe, Hippocampus (PMID 37920212)
- 5,7-dimethoxycoumarin inhibits the reaction [[Vincristine affects regulation of neurotransmitter secretion] which affects the abundance of Hypoxanthine], in Frontal Lobe (PMID 37920212)
- 5,7-dimethoxycoumarin inhibits the reaction [[Vincristine affects regulation of neurotransmitter secretion] which affects the abundance of Inosine], in Frontal Lobe, Hippocampus (PMID 37920212)
- 5,7-dimethoxycoumarin inhibits the reaction [[Vincristine affects regulation of neurotransmitter secretion] which affects the secretion of and affects the abundance of Adenosine], in Frontal Lobe (PMID 37920212)
- 5,7-dimethoxycoumarin inhibits the reaction [[Vincristine affects regulation of neurotransmitter secretion] which affects the secretion of and affects the abundance of Dopamine], in Frontal Lobe, Hippocampus (PMID 37920212)
- [Vincristine affects regulation of neurotransmitter secretion] which affects the abundance of Hypoxanthine, in Frontal Lobe (PMID 37920212)
- [Vincristine affects regulation of neurotransmitter secretion] which affects the abundance of Inosine, in Frontal Lobe, Hippocampus (PMID 37920212)
- [Vincristine affects regulation of neurotransmitter secretion] which affects the secretion of and affects the abundance of Adenosine, in Frontal Lobe (PMID 37920212)
- [Vincristine affects regulation of neurotransmitter secretion] which affects the secretion of and affects the abundance of Dopamine, in Frontal Lobe, Hippocampus (PMID 37920212)
- 5,7-dimethoxycoumarin inhibits the reaction [Vincristine results in increased sensory perception of pain], in Tail (PMID 37920212)
- Ondansetron inhibits the reaction [5,7-dimethoxycoumarin inhibits the reaction [Vincristine results in increased sensory perception of pain]], in Tail (PMID 37920212)
- Vincristine results in increased sensory perception of pain, in Tail (PMID 37920212)
- capsazepine inhibits the reaction [Vincristine promotes the reaction [KNG1 protein results in increased transmission of nerve impulse]], in Jejunum, Mesentery, Neurons (PMID 38458354)
- capsazepine inhibits the reaction [Vincristine promotes the reaction [KNG1 protein results in increased transmission of nerve impulse]], in Colon, Mesentery, Neurons (PMID 38458354)
- capsazepine inhibits the reaction [Vincristine promotes the reaction [Serotonin results in increased transmission of nerve impulse]], in Jejunum, Mesentery, Neurons (PMID 38458354)
- capsazepine inhibits the reaction [Vincristine results in increased transmission of nerve impulse], in Jejunum, Mesentery, Neurons (PMID 38458354)
- capsazepine inhibits the reaction [Vincristine results in increased transmission of nerve impulse], in Colon, Mesentery, Neurons (PMID 38458354)
- Vincristine inhibits the reaction [Capsaicin results in increased transmission of nerve impulse], in Colon, Mesentery, Neurons (PMID 38458354)
- Vincristine inhibits the reaction [KNG1 protein results in increased transmission of nerve impulse], in Colon, Mesentery, Neurons (PMID 38458354)
- Vincristine inhibits the reaction [Vincristine results in increased transmission of nerve impulse], in Colon, Mesentery, Neurons (PMID 38458354)
- Vincristine promotes the reaction [Capsaicin results in increased transmission of nerve impulse], in Jejunum, Mesentery, Neurons (PMID 38458354)
- Vincristine promotes the reaction [Capsaicin results in increased transmission of nerve impulse], in Colon, Mesentery, Neurons (PMID 38458354)
- Vincristine promotes the reaction [KNG1 protein results in increased transmission of nerve impulse], in Jejunum, Mesentery, Neurons (PMID 38458354)
- Vincristine promotes the reaction [KNG1 protein results in increased transmission of nerve impulse], in Colon, Mesentery, Neurons (PMID 38458354)
- Vincristine promotes the reaction [Serotonin results in increased transmission of nerve impulse], in Jejunum, Mesentery, Neurons (PMID 38458354)
- Vincristine results in decreased transmission of nerve impulse, in Colon, Mesentery, Neurons (PMID 38458354)
- Vincristine results in increased transmission of nerve impulse, in Jejunum, Mesentery, Neurons (PMID 38458354)
- Vincristine results in increased transmission of nerve impulse, in Colon, Mesentery, Neurons (PMID 38458354)
